A KEGG ortholog group

[Diseases]
- X-linked intellectual developmental disorder (H00480)

[Functional classification]
- KEGG Orthology (KO) > Brite Hierarchies > Protein families: genetic information processing > Transcription factors
- Transcription factors > Eukaryotic type > Zinc finger > Cys2His2 others

This ortholog is zinc finger protein 711.
KEGG ortholog K24376
Symbol: ZNF711

[Genes in model organisms]
- Homo sapiens (human): ZNF711
- Mus musculus (house mouse): Zfp711
- Rattus norvegicus (rat): Zfp711
- Danio rerio (zebrafish): znf711

[References]
- Lloyd SL et al. An X-linked zinc finger gene mapping to Xq21.1-q21.3 closely related to ZFX and ZFY: possible origins from a common ancestral gene. Nucleic Acids Res 19:4835-41 (1991) PMID:1923752
